Lipid metabolic process enabled by smpd1 and gba1 Drer
GO-CAM causal activity model. Organism: Danio rerio.

Activities:
1. activity of smpd1 [mutant phenotype: PMID 36951087]
   is causally upstream of or within respiratory electron transport chain [mutant phenotype: PMID 36951087]
2. activity of smpd1 [mutant phenotype: PMID 36951087]
   is causally upstream of or within lipid metabolic process [mutant phenotype: PMID 36951087]
3. activity of gba1 [mutant phenotype: PMID 36951087]
   is causally upstream of or within respiratory electron transport chain [mutant phenotype: PMID 36951087]
4. activity of gba1 [mutant phenotype: PMID 36951087]
   is causally upstream of or within lipid metabolic process [mutant phenotype: PMID 36951087]
Other statements:
- gba1
- lipid metabolic process
- molecular_function
- respiratory electron transport chain
- smpd1

Gene products: gba1, smpd1